Reaction: an oligophosphate = a polyphosphate + H2O
Not balanced or not checked.

The same reaction in each source database:
- ModelSEED: H2O + Polyphosphates = OLIGOPHOSPHATE

Names: polyphosphatase; ENDOPOLYPHOSPHATASE-RXN.c; endopolyphosphatase; metaphosphatase; polymetaphosphatase; polyphosphate depolymerase; polyphosphate polyphosphohydrolase
EC numbers: 3.6.1.10 (endopolyphosphatase)
Source identifiers: ModelSEED rxn19650
MetaNetX MNXR175423
